Candidate Homo sapiens genes, from OCR of the figure and alias matching: CD36, CD47, SAMD9L, FYN, SRC

Caption: Thrombospondin-1 (TSP1) binds to two receptors on endothelial cells that inhibit NO signaling. The second and third central type 1 repeats of TSP1 contain sequences with known CD36-binding activities. The intact protein, recombinant type 1 repeats or synthetic peptides derived from the active repeats bind to CD36 and inhibit uptake of myristate via this plasma membrane fatty acid translocase. Myristate mediates membrane anchoring of a number of signaling proteins including the Src kinases. Membrane anchoring of Src and other undefined targets leads to increased activation of eNOS, which is inhibited by TSP1 . Simultaneously, myristate activates eNOS in an AMP kinase (AMPK)-dependent manner , which may also be inhibited by TSP1. Inhibition of NO signaling via CD36 requires concentrations of TSP1 that exceed those normally circulating in plasma but can be found in plasma of some cancer patients,,. The more potent TSP1 inhibitory pathway involves the signaling receptor CD47. Two CD47-binding sequences have been identified in the C-terminal domain of TSP1. Engaging CD47 signals through undefined pathways that simultaneously inhibit activation of soluble guanylate cyclase (sGC) and cGMP-dependent protein kinase (cGK-I),. These pathways inhibit NO signaling due either endogenous or exogenous NO.
Paper: Molecular Regulation of Tumor Angiogenesis and Perfusion via Redox Signaling. Thomas W. Miller, et al. Chem Rev. ;109(7):3099-3124. PMC2801866, F3
Pathway figure: Thrombospondin-1 (TSP1) binds to two receptors on endothelial cells that inhibit NO signaling
